Reaction: diphosphate (MNXM11) + AMP (MNXM728294) + Glu-tRNA(Gln) (MNXM731038) = ATP (MNXM3) + a tRNAGln (MNXM71) + L-glutamate (MNXM741173)
Not balanced or not checked.

The same reaction in each source database:
- ModelSEED: ATP + L-Glutamate + tRNA(Gln) = PPi + AMP + Glu-tRNA(Gln)

Names: L-Glutamate:tRNA(Gln) ligase (AMP-forming); Glutamyl-tRNA synthetase (Gln); R03651; glutamate-tRNA ligase (glutamyl-tRNA synthetase) (GluRS), putative; R_R03651N_m; glutamate--tRNA(Gln) ligase
EC numbers: 6.1.1.24 (glutamate--tRNA(Gln) ligase)
Source identifiers: ModelSEED rxn06436, ModelSEED rxn31244
MetaNetX MNXR145088
